Orchestration of CD8 T cell differentiation by the PI3K/Akt pathway
Role of PI3K/Akt signaling in memory CD8 T cell differentiation. Eui Ho Kim, et al. Front Immunol. 2013;4:20. PMC3561661, F2

A model for orchestration of CD8 T cell differentiation by the PI3K/Akt pathway. Signals resulting from engagement of cell surface receptors including TCR, co-stimulatory molecules, and cytokine receptors converge to activate Akt, and the magnitude of Akt activation is a function of the cumulative signal strength from these receptors. Increase in the magnitude of Akt activation progressively drives cytotoxic T lymphocytes (CTLs) toward terminal differentiation. We propose a model where balanced Akt activation fosters development of effector functions without impeding the differentiation of MPECs and their descendent memory CD8 T cells. However, activation of Akt above a certain threshold drives differentiation of CD8 T cells into terminal effectors at the expense of MPECs by paralyzing a multitude of cell survival mechanisms including incapacitation of FOXO and the Wnt/β-catenin pathways, and stimulation of the mTOR pathway. Thus, Akt functions as a cellular fulcrum controlling distinct facets of the program that governs differentiation of antigen-activated CD8 T cells into terminal effector cells or memory CD8 T cells.

Text mining of the figure suggests these Mus musculus genes: Cd28, Tcm, Eomes
